D-glycero-D-manno-heptose 7-phosphate biosynthesis in Helicobacter pylori (strain J99 / ATCC 700824) (Campylobacter pylori J99)

Class: Carbohydrate biosynthesis

Sub-pathway: D-glycero-alpha-D-manno-heptose 7-phosphate and D-glycero-beta-D-manno-heptose 7-phosphate from sedoheptulose 7-phosphate
Step 1 of 1: Phosphoheptose isomerase, gene gmhA (jhp_0791), UniProt Q9ZKZ1, EC 5.3.1.28
  2 D-sedoheptulose 7-phosphate = D-glycero-alpha-D-manno-heptose 7-phosphate + D-glycero-beta-D-manno-heptose 7-phosphate [RHEA:27489]
  Cofactors: Zn(2+)
  Location: Cytoplasm
  Function: Catalyzes the isomerization of sedoheptulose 7-phosphate in D-glycero-D-manno-heptose 7-phosphate.
  Evidence for the pathway: by sequence model
